Relations of Homo sapiens SDC3 in Comparative Toxicogenomics Database, through Pathway Commons
This database curates links between chemicals and genes. Its gene-to-gene pairs are inferred by rule, often only because both genes are linked to the same chemical, so the cited papers may not show a direct effect.

SDC3 has its expression controlled by TGFB1 [PMID 30165855].
SDC3 is affected by 17beta-estradiol [PMID 11024013, 30165855, 31614463, 35192832]; Delta(9)-tetrahydrocannabinol [PMID 29691375]; FR900359 [PMID 37730182]; N(alpha)-methyl-L-tryptophan [PMID 31054353]; Selenium [PMID 19244175]; Vitamin E [PMID 19244175]; acrylamide [PMID 32763439]; aflatoxin B1 [PMID 22100608, 27153756]; all-trans-retinoic acid [PMID 21934132]; aristolochic acid A [PMID 33212167]; benzo[a]pyrene [PMID 27901495, 32234424]; butanal [PMID 26079696]; cisplatin [PMID 27392435]; cobalt dichloride [PMID 17553155]; copper(II) sulfate [PMID 19549813]; ethanol [PMID 28986285, 30319688]; lead(0) [PMID 28903495, 31636367]; methylarsonous acid [PMID 23487506]; paracetamol [PMID 26690555]; pentanal [PMID 26079696]; perfluorooctanoic acid [PMID 36326898]; silicon dioxide [PMID 25895662]; tris(2-butoxyethyl) phosphate [PMID 29024780]; uranium atom [PMID 15672453]; valproic acid [PMID 25979313, 28001369, 29154799].